UDP-N-acetyl-alpha-D-glucosamine biosynthesis in Nostoc punctiforme (strain ATCC 29133 / PCC 73102)

Class: Nucleotide-sugar biosynthesis

Sub-pathway: N-acetyl-alpha-D-glucosamine 1-phosphate from alpha-D-glucosamine 6-phosphate (route II)
Step 2 of 2: Bifunctional protein GlmU, gene glmU (Npun_F0907), UniProt B2IU73, EC 2.7.7.23, 2.3.1.157
  alpha-D-glucosamine 1-phosphate + acetyl-CoA = N-acetyl-alpha-D-glucosamine 1-phosphate + CoA + H(+) [RHEA:13725]
  N-acetyl-alpha-D-glucosamine 1-phosphate + UTP + H(+) = UDP-N-acetyl-alpha-D-glucosamine + diphosphate [RHEA:13509]
  Cofactors: Mg(2+)
  Location: Cytoplasm
  Function: Catalyzes the last two sequential reactions in the de novo biosynthetic pathway for UDP-N-acetylglucosamine (UDP-GlcNAc). The C-terminal domain catalyzes the transfer of acetyl group from acetyl coenzyme A to glucosamine-1-phosphate (GlcN-1-P) to produce N-acetylglucosamine-1-phosphate (GlcNAc-1-P), which is converted into UDP-GlcNAc by the transfer of uridine 5-monophosphate (from uridine 5-triphosphate), a reaction catalyzed by the N-terminal domain.
  Evidence for the pathway: by sequence model

Sub-pathway: UDP-N-acetyl-alpha-D-glucosamine from N-acetyl-alpha-D-glucosamine 1-phosphate
Step 1 of 1: Bifunctional protein GlmU, gene glmU (Npun_F0907), UniProt B2IU73, EC 2.7.7.23, 2.3.1.157
  alpha-D-glucosamine 1-phosphate + acetyl-CoA = N-acetyl-alpha-D-glucosamine 1-phosphate + CoA + H(+) [RHEA:13725]
  N-acetyl-alpha-D-glucosamine 1-phosphate + UTP + H(+) = UDP-N-acetyl-alpha-D-glucosamine + diphosphate [RHEA:13509]
  Cofactors: Mg(2+)
  Location: Cytoplasm
  Evidence for the pathway: by sequence model
